MNXR177960: RXNQT-4335.c

Reaction: glucoberteroin(1-) = glucoalyssin
Not balanced or not checked.
Compounds:
- glucoberteroin(1-) (MNXM1371026; chebi:5396), C13H24NO9S3, charge -1, SMILES CSCCCCC/C(=N/OS(=O)(=O)[O-])S[C@@H]1O[C@H](CO)[C@@H](O)[C@H](O)[C@H]1O
- glucoalyssin (MNXM1371886; chebi:5395), C13H25NO10S3, charge 0, SMILES CS(=O)CCCCC/C(=N/OS(=O)(=O)O)S[C@@H]1O[C@H](CO)[C@@H](O)[C@H](O)[C@H]1O

The same reaction in each source database:
- ModelSEED rxn27061 (RXNQT-4335.c): Glucoberteroin = Glucoalyssin
